Text mining of the figure suggests these Homo sapiens genes: EGFR, ERBB2, ERBB3, ERBB4

Caption: Cell-proliferative signaling pathways in lung cancer cell. The epidermal growth factor receptor (EGFR) family consists of 4 members: EGFR/ErbB1, ErbB2, ErbB3 and ErbB4. Specific ligands (e.g., EGF, TGF-α) binding to EGFR results in a conformational change of the receptor, exposing the dimerization domain and allowing for homodimerization with a second EGFR, or heterodimerization with another member of the EGFR family. Activation of the EGFR results in autophosphorylation of key tyrosine residues. These tyrosine phosphorylated sites leads to the activation of major downstream signaling cascades, including the Ras/Raf/MAPK pathway and PI3K/AKT pathway. These pathways act in a coordinated manner to promote cell survival. While wild type EGFR is activated in a ligand-dependent manner, mutant EGFR is constitutively activated. First- or second-generation EGFR-TKIs bind reversibly or irreversibly to the kinase domain and effectively inhibit EGFR tyrosine kinase by binding to the adenosine triphosphate-binding site of the enzyme and inhibit downstream signaling, leading to apoptosis of cancer cells.
Paper: Epidermal growth factor receptor tyrosine kinase inhibitors for non-small cell lung cancer. Kazuhiro Asami, et al. World J Clin Oncol. 2014 Oct 10;5(4):646-659. PMC4129529, F1
Pathway figure: Cell-proliferative signaling pathways in lung cancer cell
